MIBiG BGC0001939: streptoseomycin

Organism: Streptomyces seoulensis (NCBI taxon 73044)
Biosynthetic class: PKS
Locus: MG891745.1, positions 2281-84150
Annotation: completeness unknown, quality questionable, entry retired (Duplicate of BGC0001784).

Compounds
- streptoseomycin: bioactivity: antibacterial

Genes, in cluster order
- AWH12904.1: KR domain-containing protein. predicted role: biosynthetic, additional; domain order PKS_KR
- AWH12905.1: TetR-family transcriptional regulator
- AWH12903.1: hypothetical protein
- AWH12906.1: StmE. predicted role: regulatory
- AWH12907.1: StmD
- AWH12908.1: StmY. predicted role: biosynthetic, additional
- AWH12909.1: StmG
- AWH12910.1: StmH. predicted role: biosynthetic, additional
- AWH12911.1: StmM1. predicted role: biosynthetic, additional
- AWH12912.1: StmI
- AWH12913.1: StmJ
- AWH12914.1: StmO1
- AWH12915.1: StmO2. predicted role: biosynthetic, additional
- AWH12916.1: StmP1. predicted role: biosynthetic, additional
- AWH12917.1: StmM2. predicted role: biosynthetic, additional; domain order oMT
- AWH12918.1: StmK. predicted role: biosynthetic, additional
- AWH12919.1: StmL
- AWH12920.1: StmF. predicted role: other
- AWH12921.1: StmP2. predicted role: biosynthetic, additional; domains p450
- AWH12922.1: StmM3. predicted role: biosynthetic, additional
- AWH12923.1: StmN
- AWH12924.1: StmQ
- AWH12925.1: StmP3. predicted role: biosynthetic, additional; domains p450
- AWH12926.1: StmR
- AWH12927.1: StmS
- AWH12928.1: StmT. predicted role: biosynthetic, additional; domains PF07366
- AWH12929.1: StmU
- AWH12930.1: StmO4. predicted role: biosynthetic, additional
- AWH12931.1: StmV. predicted role: biosynthetic, additional; domain order Thioesterase
- AWH12932.1: StmP4. predicted role: biosynthetic, additional; domains p450
- AWH12933.1: StmM4. predicted role: biosynthetic, additional
- AWH12934.1: StmW. predicted role: transport
- AWH12935.1: StmF1. predicted role: other
- AWH12936.1: StmA. predicted role: biosynthetic; domain order PKS_KS(Hybrid-KS) - PKS_AT - ACP - PKS_KS(Modular-KS) - PKS_AT - PKS_KR - ACP - PKS_KS(Modular-KS) - PKS_AT - PKS_DH - PKS_KR - ACP - PKS_KS(Modular-KS) - PKS_AT - PKS_DH - PKS_KR - ACP - PKS_Docking_Cterm
- AWH12937.1: StmB. predicted role: biosynthetic; domain order PKS_Docking_Nterm - PKS_KS(Modular-KS) - PKS_AT - PKS_KR - ACP - PKS_KS(Modular-KS) - PKS_AT - PKS_KR - ACP - PKS_KS(Modular-KS) - PKS_AT - PKS_DH - PKS_KR - ACP - PKS_Docking_Cterm
- AWH12938.1: StmC. predicted role: biosynthetic; domain order PKS_Docking_Nterm - PKS_KS(Modular-KS) - PKS_AT - PKS_DH - PKS_KR - ACP - PKS_KS(Modular-KS) - PKS_AT - PKS_DH - PKS_KR - ACP - Thioesterase
- AWH12939.1: StmX
- AWH12940.1: StmO3
- AWH12941.1: HTH-type transcriptional regulator. predicted role: regulatory
- AWH12942.1: monooxygenase. predicted role: biosynthetic, additional
- AWH12943.1: crotonyl-CoA reductase/carboxylase. predicted role: biosynthetic, additional; domain order PKS_ER

References: PMID 29697266

See also: BGC0001784